MNXR163821: 3beta-hydroxysteroid-4alpha-carboxylate:NADP+ 3-oxidoreductase (decarboxylating)

Reaction: CO2 + H(+) + 3-Oxosteroid + NADPH = NADP(+) + 3beta-Hydroxysteroid-4alpha-carboxylate
Mass and charge balanced.
EC numbers: 1.1.1.170 (3beta-hydroxysteroid-4alpha-carboxylate 3-dehydrogenase (decarboxylating))

The same reaction in each source database:
- KEGG R12406 (3beta-hydroxysteroid-4alpha-carboxylate:NADP+ 3-oxidoreductase (decarboxylating)): 3beta-Hydroxysteroid-4alpha-carboxylate + NADP+ <=> 3-Oxosteroid + CO2 + NADPH + H+
